Candidate Homo sapiens genes, from OCR of the figure and alias matching: PTPN11, SOS1, SOS2, GRB2, NF1, CBL, PDK1, TSC1, TSC2, RHEB, CDK4, CDK6, CCND1, AURKA, PLK1, WEE1, CDK1, CDC25C

Caption: RAS pathway activation and downstream effects in chronic myelomonocytic leukemia. Oncogenic RAS pathway activation is associated with an aggressive tumor biology in many solid malignancies and a proliferative phenotype in chronic myelomonocytic leukemia (CMML). Accordingly, numerous inhibitors of upstream RAS activators, inactive RAS-off states, active RAS-on states, and downstream effectors of RAS signaling are in various phases of development. The central panel provides an overview of the canonical RAS pathway, wherein post-transcriptional processing of RAS via farnesyl-transferase (FTase) and prenylated protein methyltransferase (PPMTase) localize inactive RAS to the cell membrane. There, RAS GTP exchange factors (GEF) such as SOS1, SOS2, and SHP2 (also known as PTPN11) facilitate the transition from inactive GDP-bound RAS-off states to active GTP-bound RASon states. Conversely, as RAS has very weak intrinsic GTP hydrolase activity, GTPase-activating proteins (GAP) such as neurofibromin 1 (NF1) facilitate GTP-to-GDP hydrolysis to deactivate RAS. Active RAS signals through RAF, MEK, and ERK family proteins to promote transcription of cell-proliferation genes, including CCND1 which encodes cyclin D1. Meanwhile, gain-of-function mutations in PTPN11 and loss-of-function mutations in NF1 also serve to augment RAS signaling by promoting GEF and impairing GAP function, respectively. Similarly, inactivating mutations in CBL, which encodes the ubiquitin ligase responsible for degradation of many receptor tyrosine kinases (RTK), also sustain oncogenic RAS signaling. Additionally, RAS activates the non-canonical phosphoinositol-3 kinase (PI3K) pathway, which signals through AKT and mTORC1 to further promote cyclin D expression and, by extension, progression through the G1/S cell cycle checkpoint. Collectively, the transcriptional activation and cell cycle progression driven by the canonical and non-canonical pathways contribute to replication stress and activation of WEE1, which serves to inhibit cyclin dependent kinase 1 (CDK1) and halt progression through the G2/M checkpoint. However, dysregulation of upstream effectors such as aurora kinase A (AURKA) and polo-like kinase 1 (PLK1) mitigate this checkpoint and permit aberrant cell proliferation. The panels along the periphery depict selected agents being developed to target the various aspects of oncogenic RAS signaling. Agents interfering with RAS processing and initial activation are organized along the top. Direct inhibitors of RAS-off and RAS-on states are organized along the left upper edge, while inhibitors of downstream effectors RAF, MEK, and ERK are along the left lower edge. Inhibitors of the non-canonical PI3K pathway are organized along the right. Finally, inhibitors of the DNA damage response pathway and G2/M checkpoint are along the bottom. Agents under investigation in CMML specifically are highlighted in dark red
Paper: Chronic myelomonocytic leukemia: molecular pathogenesis and therapeutic innovations. Ludovica Marando, et al. Haematologica. 2025 Jan 01;110(1). PMC11694134, F4
Pathway figure: RAS pathway activation and downstream effects in chronic myelomonocytic leukemia
